A KEGG ortholog group

[Reactions catalysed]
UDP-glucose + NAD+ <=> UDP-3-ketoglucose + NADH + H+ (R06594)

[Pathways]
Biosynthesis of ansamycins (map01051)
Biosynthesis of secondary metabolites (map01110)

[Functional classification]
Enzymes > 1. Oxidoreductases > 1.1  Acting on the CH-OH group of donors > 1.1.1  With NAD+ or NADP+ as acceptor > 1.1.1.-

Name of this ortholog: oxidoreductase
KEGG ortholog K16015
Symbol: rifL, asm44
EC: 1.1.1.-

[Cross-references]
RN: R06594

[References]
Yu TW et al. Mutational analysis and reconstituted expression of the biosynthetic genes involved in the formation of 3-amino-5-hydroxybenzoic acid, the starter unit of rifamycin biosynthesis in amycolatopsis Mediterranei S699. J Biol Chem 276:12546-55 (2001) doi:10.1074/jbc.M009667200
Yu TW et al. The biosynthetic gene cluster of the maytansinoid antitumor agent ansamitocin from Actinosynnema pretiosum. Proc Natl Acad Sci U S A 99:7968-73 (2002) doi:10.1073/pnas.092697199
